Lactosylceramide
================

SwissLipids class SLM:000501064.
Parent class: Dihexosyl ceramide
Formula: C16H27NO13R2
SMILES: OC[C@H]1O[C@@H](O[C@H]2[C@H](O)[C@@H](O)[C@H](OC[C@H](NC([*])=O)[C@H](O)[*])O[C@@H]2CO)[C@H](O)[C@@H](O)[C@H]1O
ChEBI: CHEBI:79208
Subclasses: Lactosyl ceramide (d18:1(4E)); Lactosyl ceramide (d20:0); Lactosyl ceramide (d20:1(4E)); Lactosyl ceramide (d18:0)
PMIDs: 10405317, 10838196, 15847605, 8804427